Pathway: L-threonine biosynthesis
Organism: Streptococcus mutans serotype c (strain ATCC 700610 / UA159)

Class: Amino-acid biosynthesis

Sub-pathway: L-threonine from L-aspartate
Step 2 of 5: Aspartate-semialdehyde dehydrogenase, gene asd (SMU_989), UniProt P10539, EC 1.2.1.11
  L-aspartate 4-semialdehyde + phosphate + NADP(+) = 4-phospho-L-aspartate + NADPH + H(+) [RHEA:24284]
  Function: Catalyzes the NADPH-dependent formation of L-aspartate-semialdehyde (L-ASA) by the reductive dephosphorylation of L-aspartyl-4-phosphate.
  Evidence for the pathway: by sequence model
Step 4 of 5: Homoserine kinase, gene thrB (SMU_966), UniProt Q8DUG4, EC 2.7.1.39
  L-homoserine + ATP = O-phospho-L-homoserine + ADP + H(+) [RHEA:13985]
  Location: Cytoplasm
  Evidence for the pathway: by sequence model
